Pectin degradation in Salmonella paratyphi A (strain AKU_12601)

Class: Glycan metabolism

Sub-pathway: 2-dehydro-3-deoxy-D-gluconate from pectin
Step 4 of 5: 4-deoxy-L-threo-5-hexosulose-uronate ketol-isomerase, gene kduI (SSPA2688), UniProt B5BFI4, EC 5.3.1.17
  5-dehydro-4-deoxy-D-glucuronate = 3-deoxy-D-glycero-2,5-hexodiulosonate [RHEA:23896]
  Cofactors: Zn(2+)
  Evidence for the pathway: by sequence model
